Organism: Homo sapiens

Complexes listed under this subunit:
- RAGAD: [this subunit], RRAGD [ComplexPortal, SIGNOR, hu.MAP, hu.MAP2; PMID 23723238, 14755292, 31601764, 36097072]

Subunit: RRAGA